MNXR171399: reaction in the MetaNetX namespace

Reaction: L-propargylglycine (MNXM1371980) + H(+) (MNXM1) + chloride (MNXM735978) = L-2-amino-4-chloropent-4-enoate (MNXM4023)
Mass and charge balanced.
Compounds:
- L-propargylglycine (MNXM1371980; chebi:143285), C5H7NO2, charge 0, SMILES C#CC[C@H]([NH3+])C(=O)[O-]
- H(+) (MNXM1; mnx:PROTON), H, charge 1, SMILES [H+]
- chloride (MNXM735978; chebi:17996), Cl, charge -1, SMILES [Cl-]
- L-2-amino-4-chloropent-4-enoate (MNXM4023; chebi:57555), C5H8ClNO2, charge 0, SMILES C=C(Cl)C[C@H]([NH3+])C(=O)[O-]
EC numbers: 4.5.1.-

The same reaction in each source database:
- KEGG R12409: 2-Amino-4-chloro-4-pentenoic acid <=> L-Propargylglycine + Cl- + H+
- Rhea 59892: L-2-amino-4-chloropent-4-enoate = L-propargylglycine + chloride + H(+)
